Reaction: 1,2-Diacyl-sn-glycerol(16:0/18:0) + H2O = 1-monoacylglycerol (16:0) + octadecanoate
Not balanced or not checked.
Compounds:
- 1,2-Diacyl-sn-glycerol(16:0/18:0) (MNXM1091512; biggM:12dgr160180)
- H2O (WATER; mnx:WATER), H2O, charge 0, SMILES [H]O[H]
- 1-monoacylglycerol (16:0) (MNXM147358; biggM:mag160)
- octadecanoate (MNXM236; chebi:25629), C18H35O2, charge -1, SMILES CCCCCCCCCCCCCCCCCC(=O)[O-]

The same reaction in each source database:
- BiGG: H+ + Octadecanoate (n-C18:0) + 1-monoacylglycerol (16:0) = H2O H2O + 1,2-Diacyl-sn-glycerol(16:0/18:0)

Names: Diacylglycerol acylhydrolase (16:0/18:0)

Source identifiers: BiGG DAGAH_PALM_STC_c
MetaNetX MNXR155553
